trans-4-hydroxy-L-proline degradation I in Acinetobacter baylyi ADP1
Subsystem of OptFlux repository model iAbaylyiV4, a genome-scale metabolic model of Acinetobacter baylyi ADP1. It holds 1 reaction and 1 gene.
The model file names no subsystems; reactions are grouped by the subsystem or pathway that their identifiers have in BiGG, VMH, KEGG or MetaCyc, so a group may be only a fragment of its pathway.

1. 4-hydroxy-2-oxoglutarate aldolase
   d-4-hydroxy-2-keto-glutarate <-> glyoxylate + pyruvate  (cytosol)
   Genes: eda